Curated chemical-gene interactions, Comparative Toxicogenomics Database (part 4 of 4)
Organism: Rattus norvegicus

- the compound inhibits the reaction [[Flavin Mononucleotide co-treated with Sodium Chloride co-treated with Edetic Acid co-treated with ammonium ferrous sulfate co-treated with NADP metabolite co-treated with Enzymes and Coenzymes] results in increased lipid oxidation] (PMID 106178)
- the compound inhibits the reaction [[[Flavin Mononucleotide co-treated with Sodium Chloride co-treated with Edetic Acid co-treated with ammonium ferrous sulfate co-treated with NADP metabolite co-treated with Enzymes and Coenzymes] results in increased lipid oxidation] which results in increased abundance of Malondialdehyde] (PMID 106178)
- the compound results in increased lipid oxidation, in Basal Ganglia (PMID 23385959)
- [the compound results in increased abundance of Manganese] which results in decreased lysine-acetylated histone binding, in Hippocampus (PMID 38129942)
- [[the compound results in increased abundance of Manganese] which results in decreased lysine-acetylated histone binding] which binds to GSTO1 promoter, in Hippocampus (PMID 38129942)
- [[the compound results in increased abundance of Manganese] which results in decreased lysine-acetylated histone binding] which binds to SOD2 promoter, in Hippocampus (PMID 38129942)
- the compound results in increased macrophage proliferation, in Hippocampus, Dentate Gyrus (PMID 25219578)
- [the compound results in increased expression of SLC11A2 protein] which affects manganese ion homeostasis, in Lateral Ventricles (PMID 25575534)
- Aminosalicylic Acid inhibits the reaction [[the compound results in increased abundance of Manganese] which results in decreased memory] (PMID 24972623)
- Ethanol promotes the reaction [[the compound results in increased abundance of Manganese] which results in decreased memory] (PMID 30844427)
- [the compound results in increased abundance of Manganese] which affects memory (PMID 38129942)
- [the compound results in increased abundance of Manganese] which results in decreased memory (PMID 24972623, 30844427)
- the compound results in increased microglial cell proliferation, in Hippocampus, Dentate Gyrus (PMID 25219578)
- the compound results in increased mitochondrion disassembly, in Astrocytes, Cell Line, Tumor (PMID 21704098)
- Hemin inhibits the reaction [the compound results in decreased mitochondrion organization], in Neuroglia, Cell Line, Tumor (PMID 30040983)
- the compound results in decreased mitochondrion organization, in Neuroglia, Cell Line, Tumor (PMID 30040983)
- [the compound results in increased abundance of Manganese] which results in increased necrotic cell death, in Basal Ganglia, Neurons (PMID 32659473)
- [the compound results in increased abundance of Manganese] which results in increased necrotic cell death, in Hippocampus, Neurons (PMID 38129942)
- the compound results in increased negative regulation of autophagy, in Pars Compacta (PMID 23604964)
- anacardic acid promotes the reaction [the compound results in increased negative regulation of cell population proliferation], in PC12 Cells (PMID 29155171)
- the compound results in increased negative regulation of cell population proliferation, in PC12 Cells (PMID 29155171)
- the compound results in increased negative regulation of cell population proliferation, in Hippocampus, Neurons, Cells, Cultured (PMID 29723552)
- trichostatin A inhibits the reaction [the compound results in increased negative regulation of cell population proliferation], in PC12 Cells (PMID 29155171)
- CDKN1A mutant form inhibits the reaction [the compound results in increased negative regulation of mitotic cell cycle], in PC12 Cells (PMID 22542671)
- the compound results in increased negative regulation of mitotic cell cycle, in PC12 Cells (PMID 22542671)
- the compound results in increased neuron intrinsic apoptotic signaling pathway in response to endoplasmic reticulum stress, in Brain (PMID 23934647)
- SNCA protein promotes the reaction [the compound results in increased neuron intrinsic apoptotic signaling pathway in response to endoplasmic reticulum stress], in Brain (PMID 23934647)
- the compound results in increased neuron projection extension, in Dopaminergic Neurons, Cell Line (PMID 28801915)
- Ethanol promotes the reaction [[the compound results in increased abundance of Manganese] which results in increased nitric oxide biosynthetic process], in Hippocampus (PMID 30844427)
- [the compound results in increased abundance of Manganese] which results in increased nitric oxide biosynthetic process, in Hippocampus (PMID 30844427)
- the compound results in increased nitric oxide biosynthetic process, in Brain (PMID 28040552)
- the compound results in increased nitric oxide biosynthetic process, in Testis (PMID 28040552)
- the compound results in increased nitric oxide biosynthetic process, in Epididymis (PMID 28040552)
- Quercetin inhibits the reaction [the compound results in increased nitric oxide biosynthetic process], in Brain (PMID 28040552)
- Quercetin inhibits the reaction [the compound results in increased nitric oxide biosynthetic process], in Testis (PMID 28040552)
- Quercetin inhibits the reaction [the compound results in increased nitric oxide biosynthetic process], in Epididymis (PMID 28040552)
- Ethanol promotes the reaction [[[the compound results in increased abundance of Manganese] which affects nitric oxide metabolic process] which results in increased abundance of Nitric Oxide], in Cerebellar Cortex, Subcellular Fractions (PMID 33314588)
- [the compound results in increased abundance of Manganese] which affects nitric oxide metabolic process, in Cerebellar Cortex, Subcellular Fractions (PMID 33314588)
- [[the compound results in increased abundance of Manganese] which affects nitric oxide metabolic process] which results in increased abundance of Nitric Oxide, in Cerebellar Cortex, Subcellular Fractions (PMID 33314588)
- BCL2 protein inhibits the reaction [the compound results in increased positive regulation of apoptotic DNA fragmentation], in PC12 Cells (PMID 9751194)
- Cycloheximide inhibits the reaction [the compound results in increased positive regulation of apoptotic DNA fragmentation], in PC12 Cells (PMID 9751194)
- Dactinomycin inhibits the reaction [the compound results in increased positive regulation of apoptotic DNA fragmentation], in PC12 Cells (PMID 9751194)
- the compound results in increased positive regulation of apoptotic DNA fragmentation, in PC12 Cells (PMID 9751194)
- Acetylcysteine inhibits the reaction [the compound results in increased positive regulation of apoptotic process], in Hair Cells, Auditory (PMID 28778520)
- anacardic acid promotes the reaction [the compound results in increased positive regulation of apoptotic process], in PC12 Cells (PMID 29155171)
- Lithium Chloride inhibits the reaction [the compound results in increased positive regulation of apoptotic process], in PC12 Cells (PMID 24464479)
- the compound results in increased positive regulation of apoptotic process, in Corpus Striatum, Neurons (PMID 24464479)
- the compound results in increased positive regulation of apoptotic process, in PC12 Cells (PMID 24464479, 29155171)
- the compound results in increased positive regulation of apoptotic process, in Hair Cells, Auditory (PMID 28778520)
- the compound results in increased positive regulation of apoptotic process, in Spiral Ganglion, Neurons (PMID 28778520)
- trichostatin A inhibits the reaction [the compound results in increased positive regulation of apoptotic process], in PC12 Cells (PMID 29155171)
- the compound results in increased positive regulation of autophagy, in Pars Compacta (PMID 23604964)
- Wortmannin inhibits the reaction [the compound results in increased positive regulation of autophagy], in Pars Compacta (PMID 23604964)
- [Wortmannin results in decreased positive regulation of autophagy] which results in increased susceptibility to the compound, in Pars Compacta (PMID 23604964)
- the compound results in decreased positive regulation of canonical Wnt signaling pathway, in Corpus Striatum, Neurons (PMID 24464479)
- the compound results in decreased positive regulation of canonical Wnt signaling pathway, in PC12 Cells (PMID 24464479)
- the compound results in increased positive regulation of cell death, in Astrocytes, Cells, Cultured (PMID 24782323)
- the compound results in increased positive regulation of cell death, in Testis (PMID 25981801)
- the compound results in increased positive regulation of cell death, in Basal Ganglia, Neurons, Cells, Cultured (PMID 29289693)
- the compound results in increased positive regulation of cell death, in Dopaminergic Neurons, Cell Line (PMID 28801915)
- Raloxifene Hydrochloride inhibits the reaction [the compound results in increased positive regulation of cell death], in Astrocytes, Cells, Cultured (PMID 24782323)
- SNCA protein promotes the reaction [the compound results in increased positive regulation of cell death], in Basal Ganglia, Neurons, Cells, Cultured (PMID 29289693)
- 6-hydroxy-2,5,7,8-tetramethylchroman-2-carboxylic acid inhibits the reaction [the compound affects positive regulation of cysteine-type endopeptidase activity], in Basal Ganglia (PMID 23385959)
- the compound affects positive regulation of cysteine-type endopeptidase activity, in Basal Ganglia (PMID 23385959)
- bafilomycin A1 inhibits the reaction [the compound results in increased positive regulation of cysteine-type endopeptidase activity involved in execution phase of apoptosis], in Astrocytes, Cell Line, Tumor (PMID 28378122)
- the compound results in increased positive regulation of cysteine-type endopeptidase activity involved in execution phase of apoptosis, in Astrocytes, Cell Line, Tumor (PMID 28378122)
- pepstatin inhibits the reaction [the compound results in increased positive regulation of cysteine-type endopeptidase activity involved in execution phase of apoptosis], in Astrocytes, Cell Line, Tumor (PMID 28378122)
- the compound results in increased positive regulation of cytosolic calcium ion concentration, in Basal Ganglia, Neurons, Cells, Cultured (PMID 29289693)
- the compound affects positive regulation of endoplasmic reticulum stress-induced intrinsic apoptotic signaling pathway, in Brain (PMID 23948121)
- the compound results in increased positive regulation of histone deacetylase activity, in PC12 Cells (PMID 29155171)
- the compound results in decreased positive regulation of L-glutamate import across plasma membrane, in Astrocytes, Cells, Cultured (PMID 24782323)
- Raloxifene Hydrochloride inhibits the reaction [the compound results in decreased positive regulation of L-glutamate import across plasma membrane], in Astrocytes, Cells, Cultured (PMID 24782323)
- the compound results in increased positive regulation of lysosomal membrane permeability, in Astrocytes, Cell Line, Tumor (PMID 28378122)
- [the compound results in increased positive regulation of lysosomal membrane permeability] which affects the localization of CTSD protein, in Astrocytes, Cell Line, Tumor (PMID 28378122)
- the compound results in increased positive regulation of microglial cell activation, in Brain (PMID 28511934)
- bafilomycin A1 inhibits the reaction [the compound results in decreased positive regulation of mitochondrial membrane potential], in Astrocytes, Cell Line, Tumor (PMID 28378122)
- CA 074 methyl ester inhibits the reaction [the compound results in decreased positive regulation of mitochondrial membrane potential], in Astrocytes, Cell Line, Tumor (PMID 28378122)
- the compound results in decreased positive regulation of mitochondrial membrane potential, in Testis (PMID 25981801)
- the compound results in decreased positive regulation of mitochondrial membrane potential, in Astrocytes, Cell Line, Tumor (PMID 28378122)
- the compound results in decreased positive regulation of mitochondrial membrane potential, in Dopaminergic Neurons, Cell Line (PMID 28801915)
- pepstatin inhibits the reaction [the compound results in decreased positive regulation of mitochondrial membrane potential], in Astrocytes, Cell Line, Tumor (PMID 28378122)
- the compound results in decreased positive regulation of multicellular organism growth (PMID 28511934)
- [the compound promotes the reaction [[TNF protein co-treated with IFNG protein] promotes the reaction [NOS2 protein results in increased chemical synthesis of Nitric Oxide]]] which results in increased positive regulation of neuron apoptotic process, in PC12 Cells (PMID 16168523)
- the compound results in increased positive regulation of neuron apoptotic process, in Mesencephalon, Dopaminergic Neurons, Cell Line (PMID 25416158)
- NFKBIA protein affects the reaction [[the compound promotes the reaction [[TNF protein co-treated with IFNG protein] promotes the reaction [NOS2 protein results in increased chemical synthesis of Nitric Oxide]]] which results in increased positive regulation of neuron apoptotic process], in PC12 Cells (PMID 16168523)
- the compound results in increased positive regulation of neuron death, in Substantia Nigra, Dopaminergic Neurons (PMID 28511934)
- the compound results in increased positive regulation of peptidyl-tyrosine phosphorylation, in PC12 Cells (PMID 9751194)
- Egtazic Acid inhibits the reaction [the compound results in decreased positive regulation of protein dephosphorylation], in Adipocytes, Cells, Cultured (PMID 2475105)
- [Egtazic Acid inhibits the reaction [the compound results in decreased positive regulation of protein dephosphorylation]] which results in decreased phosphorylation of INSR protein, in Adipocytes, Cells, Cultured (PMID 2475105)
- the compound results in decreased positive regulation of protein dephosphorylation, in Adipocytes, Cells, Cultured (PMID 2475105)
- [the compound results in decreased positive regulation of protein dephosphorylation] which results in increased phosphorylation of INSR protein, in Adipocytes, Cells, Cultured (PMID 2475105)
- [Cadmium Chloride co-treated with lead acetate co-treated with the compound] results in increased positive regulation of reactive oxygen species biosynthetic process, in Liver (PMID 27599793)
- the compound results in increased positive regulation of reactive oxygen species biosynthetic process, in PC12 Cells (PMID 29054681)
- the compound results in increased positive regulation of reactive oxygen species biosynthetic process, in Serum (PMID 27599793)
- trichostatin A inhibits the reaction [the compound results in increased positive regulation of reactive oxygen species biosynthetic process], in PC12 Cells (PMID 29054681)
- bafilomycin A1 inhibits the reaction [the compound results in increased positive regulation of release of cytochrome c from mitochondria], in Astrocytes, Cell Line, Tumor (PMID 28378122)
- CA 074 methyl ester inhibits the reaction [the compound results in increased positive regulation of release of cytochrome c from mitochondria], in Astrocytes, Cell Line, Tumor (PMID 28378122)
- the compound results in increased positive regulation of release of cytochrome c from mitochondria, in Astrocytes, Cell Line, Tumor (PMID 28378122)
- pepstatin inhibits the reaction [the compound results in increased positive regulation of release of cytochrome c from mitochondria], in Astrocytes, Cell Line, Tumor (PMID 28378122)
- Acetylcysteine inhibits the reaction [the compound results in increased positive regulation of superoxide anion generation], in Hair Cells, Auditory (PMID 28778520)
- the compound results in increased positive regulation of superoxide anion generation, in Hair Cells, Auditory (PMID 28778520)
- the compound inhibits the reaction [Potassium Chloride results in increased positive regulation of synaptic vesicle exocytosis], in Basal Ganglia, Neurons, Cells, Cultured (PMID 29289693)
- SNCA protein promotes the reaction [the compound inhibits the reaction [Potassium Chloride results in increased positive regulation of synaptic vesicle exocytosis]], in Basal Ganglia, Neurons, Cells, Cultured (PMID 29289693)
- the compound results in decreased positive regulation of testosterone secretion, in Testis (PMID 25981801)
- [the compound results in increased activity of NFE2L2 protein] which results in increased positive regulation of transcription from RNA polymerase II promoter in response to oxidative stress, in PC12 Cells (PMID 29054681)
- the compound results in increased protein oxidation, in Cerebral Cortex (PMID 20503066)
- Silymarin inhibits the reaction [the compound results in increased protein oxidation], in Cerebral Cortex (PMID 20503066)
- the compound promotes the reaction [TFAM gene mutant form results in decreased proton motive force-driven mitochondrial ATP synthesis], in Dopaminergic Neurons, Cell Line (PMID 28595911)
- Acetylcysteine inhibits the reaction [the compound results in increased reactive oxygen species biosynthetic process], in PC12 Cells (PMID 29222055)
- Chloroquine promotes the reaction [the compound results in increased reactive oxygen species biosynthetic process], in PC12 Cells (PMID 29222055)
- Hemin inhibits the reaction [the compound results in increased reactive oxygen species biosynthetic process], in Neuroglia, Cell Line, Tumor, Mitochondria (PMID 30040983)
- [the compound results in increased abundance of Manganese] which results in increased reactive oxygen species biosynthetic process, in Cochlea, Hair Cells, Auditory (PMID 30991096)
- the compound results in increased reactive oxygen species biosynthetic process, in Astrocytes, Cell Line, Tumor (PMID 21704098)
- the compound results in increased reactive oxygen species biosynthetic process, in PC12 Cells (PMID 29222055)
- the compound results in increased reactive oxygen species biosynthetic process, in Neuroglia, Cell Line, Tumor, Mitochondria (PMID 30040983)
- Resveratrol inhibits the reaction [the compound results in increased reactive oxygen species biosynthetic process], in PC12 Cells (PMID 29222055)
- rhodioloside inhibits the reaction [[the compound results in increased abundance of Manganese] which results in increased reactive oxygen species biosynthetic process], in Cochlea, Hair Cells, Auditory (PMID 30991096)
- Sirolimus inhibits the reaction [the compound results in increased reactive oxygen species biosynthetic process], in PC12 Cells (PMID 29222055)
- [the compound results in increased abundance of Manganese] which affects regulation of cell size, in Basal Ganglia, Neuroglia (PMID 32659473)
- [the compound results in increased abundance of Manganese] which affects regulation of cell size, in Basal Ganglia, Astrocytes (PMID 32659473)
- Hemin inhibits the reaction [the compound affects regulation of mitochondrial membrane potential], in Neuroglia, Cell Line, Tumor (PMID 30040983)
- the compound affects regulation of mitochondrial membrane potential, in Astrocytes, Cell Line, Tumor (PMID 21704098)
- the compound affects regulation of mitochondrial membrane potential, in Neuroglia, Cell Line, Tumor (PMID 30040983)
- 6-hydroxy-2,5,7,8-tetramethylchroman-2-carboxylic acid inhibits the reaction [the compound affects regulation of p38MAPK cascade], in Basal Ganglia (PMID 23385959)
- the compound affects regulation of p38MAPK cascade, in Basal Ganglia (PMID 23385959)
- the compound affects regulation of phosphoprotein phosphatase activity, in Basal Ganglia (PMID 23385959)
- the compound affects regulation of protein kinase B signaling, in Basal Ganglia (PMID 23385959)
- the compound results in increased release of cytochrome c from mitochondria, in Astrocytes, Cell Line, Tumor (PMID 21704098)
- 6-hydroxy-2,5,7,8-tetramethylchroman-2-carboxylic acid inhibits the reaction [the compound results in increased response to oxidative stress], in Basal Ganglia (PMID 23385959)
- the compound results in increased response to oxidative stress, in Basal Ganglia (PMID 23385959)
- the compound results in decreased spermatogenesis, in Epididymis (PMID 29990519)
- the compound results in decreased sperm motility, in Spermatozoa (PMID 28040552)
- the compound results in decreased sperm motility, in Epididymis (PMID 29990519)
- Quercetin inhibits the reaction [the compound results in decreased sperm motility], in Spermatozoa (PMID 28040552)
- Ethanol promotes the reaction [[the compound results in increased abundance of Manganese] which results in decreased superoxide dismutase activity], in Hippocampus (PMID 30844427)
- Ethanol promotes the reaction [[the compound results in increased abundance of Manganese] which results in decreased superoxide dismutase activity], in Cerebellar Cortex, Subcellular Fractions (PMID 33314588)
- the compound results in decreased superoxide dismutase activity, in Cerebral Cortex (PMID 20503066)
- the compound results in decreased superoxide dismutase activity, in Testis (PMID 28040552)
- the compound results in decreased superoxide dismutase activity, in Brain (PMID 28040552)
- the compound results in decreased superoxide dismutase activity, in Epididymis (PMID 28040552)
- [the compound results in increased abundance of Manganese] promotes the reaction [Ethanol results in decreased superoxide dismutase activity], in Hippocampus (PMID 30844427)
- [the compound results in increased abundance of Manganese] which results in decreased superoxide dismutase activity, in Hippocampus (PMID 30844427, 38129942)
- [the compound results in increased abundance of Manganese] which results in decreased superoxide dismutase activity, in Cerebellar Cortex, Subcellular Fractions (PMID 33314588)
- [the compound results in increased abundance of Manganese] which results in decreased superoxide dismutase activity, in Plasma (PMID 38129942)
- Quercetin inhibits the reaction [the compound results in decreased superoxide dismutase activity], in Brain (PMID 28040552)
- Quercetin inhibits the reaction [the compound results in decreased superoxide dismutase activity], in Testis (PMID 28040552)
- Quercetin inhibits the reaction [the compound results in decreased superoxide dismutase activity], in Epididymis (PMID 28040552)
- Silymarin inhibits the reaction [the compound results in decreased superoxide dismutase activity], in Cerebral Cortex (PMID 20503066)
- the compound results in decreased testosterone biosynthetic process, in Cardiovascular System (PMID 28040552)
- Quercetin inhibits the reaction [the compound results in decreased testosterone biosynthetic process], in Cardiovascular System (PMID 28040552)
- Aminosalicylic Acid inhibits the reaction [[the compound results in increased abundance of Manganese] which results in decreased visual learning] (PMID 24972623)
- Ethanol promotes the reaction [[the compound results in increased abundance of Manganese] which results in decreased visual learning] (PMID 30844427)
- [the compound results in increased abundance of Manganese] which results in decreased visual learning (PMID 24972623, 30844427)

Compound: manganese chloride (MeSH C025340)
